Ewsr1 (MGI:MGI:99960)
GO-CAM causal activity model. Organism: Mus musculus.

Other statements:
- Ewsr1 (located in nucleus) [PMID 11555636]